Presentation of a proposed mechanism for the neuroprotective role of ICS II against OGD/R-induced injury in primary hippocampal neurons
Icariside II, a PDE5 Inhibitor, Suppresses Oxygen-Glucose Deprivation/Reperfusion-Induced Primary Hippocampal Neuronal Death Through Activating the PKG/CREB/BDNF/TrkB Signaling Pathway. Fan Xu, et al. Front Pharmacol. 2020;11:523. PMC7194126, F6

Presentation of a proposed mechanism for the neuroprotective role of ICS II against OGD/R-induced injury in primary hippocampal neurons. ICS II is thought to direct bind and inhibit PDE5, thereby elevating cGMP level and PKG activity. Then, cGMP promoted PKG/BDNF/TrkB/CREB pathways, thereby reducing neuronal apoptosis and assisting neuronal survival.

Text mining of the figure suggests these Homo sapiens genes: FGFR1, PDE5A, NTRK2, PRKG1, BDNF, BDNF-AS, CREB1, CREB3, CREB5, CREB3L1, CREB3L2, CREB3L3, CREB3L4, CREM, ATF1, ATF2, CASP1, CASP2, CASP4, CASP5, CASP6, CASP8, CASP9, CASP10, CASP12, CASP14, CASP3, CASP7
